RHEA:68076: 3'-phosphate/5'-hydroxy nucleic acid ligase

Enzyme classification: EC 6.5.1.8, 3'-phosphate/5'-hydroxy nucleic acid ligase
Equation: a 3'-end 3'-phospho-ribonucleotide-RNA + a 5'-end dephospho-ribonucleoside-RNA + GTP = a ribonucleotidyl-ribonucleotide-RNA + GMP + diphosphate
Left side:
- a 3'-end 3'-phospho-ribonucleotide-RNA: GENERIC:10463; reactive part a 3'-terminal ribonucleotide 3'-phosphate residue (CHEBI:83062)
- a 5'-end dephospho-ribonucleoside-RNA: GENERIC:13936; reactive part 5'-end 5'-dephospho ribonucleotide residue (CHEBI:138284)
- GTP [GTP(4−)]: CHEBI:37565; formula C10H12N5O14P3, charge -4; SMILES Nc1nc2c(ncn2[C@@H]2O[C@H](COP(=O)([O-])OP(=O)([O-])OP(=O)([O-])[O-])[C@@H](O)[C@H]2O)c(=O)[nH]1
Right side:
- a ribonucleotidyl-ribonucleotide-RNA: GENERIC:17355; reactive part ribonucleotide-ribonucleotide residue (CHEBI:173118)
- GMP [guanosine 5'-monophosphate(2−)]: CHEBI:58115; formula C10H12N5O8P, charge -2; SMILES Nc1nc2c(ncn2[C@@H]2O[C@H](COP(=O)([O-])[O-])[C@@H](O)[C@H]2O)c(=O)[nH]1
- diphosphate [diphosphate(3−)]: CHEBI:33019; formula HO7P2, charge -3; SMILES O=P([O-])([O-])OP(=O)([O-])O
Reaction SMILES (left to right): *[C@@H]1O[C@H](COP(*)(=O)[O-])[C@@H](OP(=O)([O-])[O-])[C@H]1O.*O[C@H]1[C@@H](O)[C@H](*)O[C@@H]1CO.NC1=NC2=C(N=CN2[C@@H]2O[C@H](COP(=O)([O-])OP(=O)([O-])OP(=O)([O-])[O-])[C@@H](O)[C@H]2O)C(=O)N1>>*O[C@H]1[C@@H](O)[C@H](*)O[C@@H]1COP(=O)([O-])O[C@H]1[C@@H](O)[C@H](*)O[C@@H]1COP(*)(=O)[O-].NC1=NC2=C(N=CN2[C@@H]2O[C@H](COP(=O)([O-])[O-])[C@@H](O)[C@H]2O)C(=O)N1.O=P([O-])([O-])OP(=O)([O-])O
Status: approved, chemically balanced.
Gene Ontology function: GO:0170057 RNA ligase (GTP) activity
Cross-references: EcoCyc RXN-17905; MetaCyc RXN-17905
Comment: Multi-step reaction: RHEA:68084 + RHEA:68088 + RHEA:68092

Enzymes curated in Swiss-Prot (56 proteins, 52 organisms):
- Caenorhabditis elegans: rtcb-1, RNA-splicing ligase rtcb-1 (P90838; physiological direction left-to-right; experimental; PMID:25366321, PMID:25429148)
- Escherichia coli (strain K12): rtcB, RNA-splicing ligase RtcB (P46850; experimental; PMID:22045815, PMID:22474365, PMID:24218597, PMID:26858100)
- Homo sapiens (Human): RTCB, RNA-splicing ligase RTCB (Q9Y3I0; physiological direction left-to-right; experimental; PMID:24870230, PMID:38493148)
- Pyrococcus horikoshii (strain ATCC 700860 / DSM 12428 / JCM 9974 / NBRC 100139 / OT-3): rtcB, tRNA-splicing ligase RtcB (O59245; experimental; PMID:22320833, PMID:22949672)
- Aedes aegypti (Yellowfever mosquito) (Culex aegypti): AAEL003336, RNA-splicing ligase RtcB homolog (Q17FP1; by sequence model)
- Aeropyrum pernix (strain ATCC 700893 / DSM 11879 / JCM 9820 / NBRC 100138 / K1): rtcB, tRNA-splicing ligase RtcB (Q9YB37; by similarity)
- Anopheles gambiae (African malaria mosquito): AGAP008147, RNA-splicing ligase RtcB homolog (Q7Q412; by sequence model)
- Archaeoglobus fulgidus (strain ATCC 49558 / DSM 4304 / JCM 9628 / NBRC 100126 / VC-16): rtcB, tRNA-splicing ligase RtcB (O29399; by similarity)
- Bos taurus (Bovine): RTCB, RNA-splicing ligase RTCB (Q5E9T9; physiological direction left-to-right; by similarity)
- Branchiostoma floridae (Florida lancelet) (Amphioxus): BRAFLDRAFT_216547, RNA-splicing ligase RtcB homolog (C3YN79; by sequence model)
- Brugia malayi (Filarial nematode worm): Bm1_49220, RNA-splicing ligase RtcB homolog (A8QC60; by sequence model)
- Chlamydomonas reinhardtii (Chlamydomonas smithii): CHLREDRAFT_139581, RNA-splicing ligase RtcB homolog (A8JC00; by sequence model)
- Culex quinquefasciatus (Southern house mosquito) (Culex pungens): CPIJ004874, RNA-splicing ligase RtcB homolog 1 (B0WCT9; by sequence model); CPIJ019543, RNA-splicing ligase RtcB homolog 2 (B0XKF3; by sequence model)
- Danio rerio (Zebrafish) (Brachydanio rerio): rtcb, RNA-splicing ligase RTCB (Q6NZS4; physiological direction left-to-right; by similarity)
- Dictyostelium discoideum (Social amoeba): DDB_G0278481, RNA-splicing ligase RtcB homolog (Q54Y09; by sequence model)
- Drosophila melanogaster (Fruit fly): RtcB, RNA-splicing ligase RtcB (Q9VIW7; physiological direction left-to-right; by similarity)
- Entamoeba dispar (strain ATCC PRA-260 / SAW760): EDI_022970, RNA-splicing ligase RtcB homolog 1 (B0EAV2; by sequence model); EDI_260790, RNA-splicing ligase RtcB homolog 2 (B0EIW5; by sequence model)
- Entamoeba histolytica (strain ATCC 30459 / HM-1:IMSS / ABRM): EHI_169260, RNA-splicing ligase RtcB homolog 1 (C4M244; by sequence model); EHI_184560, RNA-splicing ligase RtcB homolog 2 (C4M6T2; by sequence model)
- Escherichia coli (strain ATCC 25922 / DSM 1103 / LMG 8223 / NCIMB 12210 / NCTC 12241 / WDCM 00013 / Seattle 1946): rtcB2, RNA-splicing ligase RtcB2 (P0DX91; curator inference; PMID:35858322); rtcB1, RNA-splicing ligase RtcB1 (P0DX92; curator inference; PMID:35858322)
- Macaca fascicularis (Crab-eating macaque) (Cynomolgus monkey): RTCB, RNA-splicing ligase RTCB (Q4R6X4; physiological direction left-to-right; by similarity)
- Methanocaldococcus jannaschii (strain ATCC 43067 / DSM 2661 / JAL-1 / JCM 10045 / NBRC 100440) (Methanococcus jannaschii): rtcB, tRNA-splicing ligase RtcB (Q58095; by similarity)
- Methanococcus maripaludis (strain DSM 14266 / JCM 13030 / NBRC 101832 / S2 / LL): rtcB, tRNA-splicing ligase RtcB (Q6LXF9; by similarity)
- Methanopyrus kandleri (strain AV19 / DSM 6324 / JCM 9639 / NBRC 100938): rtcB, tRNA-splicing ligase RtcB (Q8TUS2; by similarity)
- Methanothermobacter thermautotrophicus (strain ATCC 29096 / DSM 1053 / JCM 10044 / NBRC 100330 / Delta H) (Methanobacterium thermoautotrophicum): rtcB, tRNA-splicing ligase RtcB (O27634; by similarity)
- Micromonas commoda (Picoplanktonic green alga): MICPUN_59883, RNA-splicing ligase RtcB homolog (C1E9Y5; by sequence model)
- Micromonas pusilla (strain CCMP1545) (Picoplanktonic green alga): MICPUCDRAFT_24370, RNA-splicing ligase RtcB homolog (C1MI97; by sequence model)
- Monosiga brevicollis (Choanoflagellate): 24995, RNA-splicing ligase RtcB homolog (A9UXG6; by sequence model)
- Mus musculus (Mouse): Rtcb, RNA-splicing ligase RTCB (Q99LF4; physiological direction left-to-right; by similarity)
- Mycobacterium bovis (strain ATCC BAA-935 / AF2122/97): rtcB, RNA-splicing ligase RtcB (P59975; by similarity)
- Mycobacterium tuberculosis (strain ATCC 25618 / H37Rv): rtcB, RNA-splicing ligase RtcB (P9WGW5; by similarity)
- Mycobacterium tuberculosis (strain CDC 1551 / Oshkosh): rtcB, RNA-splicing ligase RtcB (P9WGW4; by similarity)
- Nanoarchaeum equitans (strain Kin4-M): rtcB, tRNA-splicing ligase RtcB (Q74MJ0; by similarity)
- Nematostella vectensis (Starlet sea anemone): v1g198406, RNA-splicing ligase RtcB homolog (A7RKF6; by sequence model)
- Ostreococcus lucimarinus (strain CCE9901): OSTLU_25152, RNA-splicing ligase RtcB homolog (A4S3S3; by sequence model)
- Ostreococcus tauri (Marine green alga): Ot10g01930, RNA-splicing ligase RtcB homolog (Q00ZY2; by sequence model)
- Papio anubis (Olive baboon): RTCB, RNA-splicing ligase RTCB (A9CB42; physiological direction left-to-right; by similarity)
- Plasmodium berghei (strain Anka): RTCB, RNA-splicing ligase RTCB (Q4YUZ9; physiological direction left-to-right; by similarity)
- Plasmodium falciparum (isolate 3D7): RTCB, RNA-splicing ligase RTCB (Q8IIU6; physiological direction left-to-right; by similarity)
- Plasmodium knowlesi (strain H): PKH_090290, RNA-splicing ligase RtcB homolog (B3L4K9; by sequence model)
- Plasmodium yoelii yoelii: PY03776, RNA-splicing ligase RtcB homolog (Q7RI54; by sequence model)
- Pseudomonas aeruginosa (strain ATCC 15692 / DSM 22644 / CIP 104116 / JCM 14847 / LMG 12228 / 1C / PRS 101 / PAO1): armZ, Antirepressor ArmZ (Q9HT99; by similarity)
- Pyrobaculum aerophilum (strain ATCC 51768 / DSM 7523 / JCM 9630 / CIP 104966 / NBRC 100827 / IM2): rtcB, tRNA-splicing ligase RtcB (Q8ZY09; by similarity)
- Pyrococcus abyssi (strain GE5 / Orsay): rtcB, tRNA-splicing ligase RtcB (Q9V168; by similarity)
- Pyrococcus furiosus (strain ATCC 43587 / DSM 3638 / JCM 8422 / Vc1): rtcB, tRNA-splicing ligase RtcB (Q8U0H4; by similarity)
- Rattus norvegicus (Rat): Rtcb, RNA-splicing ligase RTCB (Q6AYT3; physiological direction left-to-right; by similarity)
- Sus scrofa (Pig): RTCB, RNA-splicing ligase RTCB (Q19PY3; physiological direction left-to-right; by similarity)
- Thalassiosira pseudonana (Marine diatom) (Cyclotella nana): THAPSDRAFT_41953, RNA-splicing ligase RtcB homolog (B8LBM8; by sequence model)
- Theileria annulata: TA10620, RNA-splicing ligase RtcB homolog (Q4U923; by sequence model)
- Theileria parva (East coast fever infection agent): TP04_0661, RNA-splicing ligase RtcB homolog (Q4N1R8; by sequence model)
- Thermococcus kodakarensis (strain ATCC BAA-918 / JCM 12380 / KOD1) (Pyrococcus kodakaraensis (strain KOD1)): rtcB, tRNA-splicing ligase RtcB (Q5JCZ1; by similarity)
- Trichoplax adhaerens (Trichoplax reptans): TRIADDRAFT_18395, RNA-splicing ligase RtcB homolog (B3RID0; by sequence model)
- Xenopus tropicalis (Western clawed frog) (Silurana tropicalis): rtcb, RNA-splicing ligase RTCB (Q561P3; physiological direction left-to-right; by similarity)

Literature: PMID:24218597, PMID:21757685, PMID:26385509, PMID:26858100, PMID:22320833, PMID:21224389, PMID:22045815, PMID:22474365, PMID:22730297
